Organism: Homo sapiens

Regulation collected from pathway and interaction resources:
- Signalling regulators without a cited paper, each acts on [this gene product]: CDK2 [PhosphoSite, iPTMnet]
- Phosphorylation at Thr57 by CDK2 [PhosphoSite]
- Binding partners, no direction known: EGLN3 [HINT, HuRI; PMID 26972000]

Intercellular roles and location: intracellular, plasma membrane, transmembrane

Target: FAM168B
Identifier: A1KXE4
Protein name: Myelin-associated neurite-outgrowth inhibitor